microRNAs in Cancer Cell Response to Ionizing Radiation
microRNAs in Cancer Cell Response to Ionizing Radiation. Jennifer R. Czochor, et al. Antioxid Redox Signal. 2014 Jul 10;21(2):293-312. PMC4066235, F7

miRNA regulation of radiation-induced apoptosis. Excessive radiation-induced DNA damage leads to activation of apoptosis. Here, we depict two mechanisms by which apoptosis is initiated in response to IR. Activated p53 transcriptionally activates pro-apoptotic factors, including PUMA, FAS-R, and BAX, while inhibiting transcription of anti-apoptotic factors Bcl-2 and MCL1. Activation of pro-apoptotic factors BAX, BAK, and BIM in the mitochondria, ultimately, results in cytochrome c release into the cytoplasm. Cytochrome c forms a complex with APAF-1 and caspase 9, which activates downstream caspases 3 and 7. Activation of caspase 3 and 7 can also be accomplished via death-receptor signaling. FAS-R, a death-receptor, is activated by its ligand, FAS-L, resulting in caspase 8 activation and subsequent activation of caspases 3 and 7. miRNA regulation is significantly involved in the regulation of apoptosis signaling, especially with regard to the Bcl-2-like family of pro- and anti-apoptotic factors. miRNAs in bold regulate multiple targets within the abridged pathway depicted here. Underlined miRNAs are involved throughout DDR. FAS-R, Fas receptor.

Candidate Homo sapiens genes, from OCR of the figure and alias matching: FADD, BAX, MCL1, CASP8, CASP7, CASP9
